Regulon: CSE2 regulon
Organism: Saccharomyces cerevisiae S288c
Source: YEASTRACT+
Targets: 777 genes: 0 with DNA binding evidence, 777 with expression evidence, 0 with both
Sign: positive means that the factor raises the gene's expression
Systematic name: YNR010W
Product: Cse2p

Microarray analysis - WT vs TF Deletion (indirect evidence; Reimand 2010, PMID 20385592). Strain BY4741; S288C; R1158. Condition: Standard YPD conditions Dataset ewxtracted from The Longhorn Array Database (LAD). Transcription factor gene deletion. Genes positively regulated (656):
PAU8, YMC2, GRS1, SUP45, AMN1, EXO5, PEX32, RPS6B, RPS9B, MSI1, AME1, YBR242W, RRT2, ENP1, ARO4, APM3, PAU24, CHA1, KTA1, POF1, RRP7, DCC1, CIT2, BUD23, YCR049C,
YCR050C, PWP2, RSA4, PAT1, PAU3, RDS1, AAD3, YDL241W, SSB1, TRM8, GGC1, DLD2, NAT1, PUS9, NOP1, GCV1, DAS2, ARO3, PDC2, RRP1, YDR094W, APC4, TRM1, SAN1, ATC1,
TCP1, ADK1, RTN1, LYS4, YDR274C, TLD1, RNH202, RRP45, RTT103, PRO1, TFB1, MRPL35, MRX8, YDR341C, SVF1, PAL1, CDC40, DXO1, YDR396W, NCB2, HPT1, BNA7, HEH2, MFA1, YDR541C,
PAU10, VMA8, GLY1, RAD23, BUD16, SMB1, ARB1, SAH1, TPA1, THO1, VHR2, ALD5, MET6, UBC6, GLE2, YER152C, PAB1, TMT1, YRF1-2, YFL068W, YFL067W, SNZ3, VTC2, BNA6, YFR056C,
IRC7, HXK2, TAN1, ROK1, SUT1, YGL159W, PCL10, SCS3, TAF6, NSA1, LCL3, DBP3, RPL7A, YGL039W, CKB1, EFM5, BUD9, SCM4, PAC10, PRP31, DRN1, YGR117C, NUP57, PPT1, YGR137W,
ENP2, NSR1, YGR160W, GTR2, PUS6, RBG2, HGH1, ZPR1, YHB1, NOP19, YGR259C, TNA1, APL6, PAU12, YHL050C, DFP4, EFM1, RPL8A, RIM4, PRS3, YAP3, GPA1, ARD1, ARG4, INM1,
YHR054C, STE12, YHS7, FUR1, DSE2, MPC2, SOL3, DBP8, NMD3, GND1, RPN10, SMN1, RPS4B, SET5, IMD2, YHR219W, PAU14, YIL174W, SUC2, REV7, HIS5, POR2, HPM1, MOB1, BMT5,
LYS12, ICE2, CAB2, YIL067C, MMF1, SYG1, AGE2, BAR1, DOT5, EST3, EPS1, DSN1, STS1, YVH1, MGA2, YIR040C, PAU1, NUC1, ACO2, ASG7, ERG20, IDS2, SFH5, YUR1, LCB3,
GCD14, MTC1, GZF3, PHS1, RNR2, AVT1, SUI2, TAH11, KCH1, TOR1, HAM1, LIA1, YUH1, TDA4, YJR124C, EFM3, TTI2, IPA1, HMS2, BAT2, YKL223W, SRY1, URA1, YRA2, SAC1,
HYM1, PRS1, DBR1, RRN3, OAC1, VPH2, AAT1, HOT13, NUP100, TCD2, MAK11, RAM2, CCE1, MRT4, MET14, OSH6, SHB17, YSR3, TRM2, PCK1, PAU18, RPL8B, YLL037W, DPS1, PSR1,
RTT109, NOC3, MEU1, RSC58, PAU23, AFB1, YLR041W, MLO50, SHM2, BMT6, FMP25, SIC1, ALT1, KIN2, ICT1, ERG27, YLR101C, SEN2, CFT2, MSL5, APC2, DIP2, ZRT2, CKI1, SPE4,
STM1, MAS1, DPH5, CBF5, VTA1, HCR1, NOP56, YLR198C, ENT2, CRR1, CDC123, UCC1, BUR2, ECM22, BNA5, YLR232W, VPS34, GPN3, MAP1, NEJ1, SEC22, YLR278C, NNT1, BUD6, SFH1,
NMA1, DIC1, BUD8, TAL1, ILV5, ADE13, VPS38, DCR2, MDM30, SSQ1, CSR1, REH1, BER1, CDC73, URA4, RPN13, SPP382, MAG2, IMD3, CNA1, TSR2, RPS1A, NGK1, VMA6, RPL6B,
FPR4, SST2, PDP3, PAU4, YRF1-4, YRF1-5, ERG13, PGA3, PHO84, GTR1, ATR1, DAT1, UTP14, YML082W, DUS1, DAK1, ERV41, ORC1, TEM1, RPS1B, VPS71, RCF1, YML018C, ERG6, GIS4,
VRL1, CDC5, AIM34, SOK2, CSI1, PEX12, MCM1, ERB1, ARG7, AEP1, MOT3, SEC14, NAM7, ADH3, VBA1, UTP15, MUB1, ILV2, ASI1, YMR119W-A, DLT1, SAS2, DPI35, RRB1, RPL13B,
TIF34, EAR1, MMT1, SPT21, RGM1, SSO2, YMR187C, GCV2, GYL1, ROT1, ERG12, YMR209C, CEF1, SKY1, ERG8, UBP8, RNH1, RNA1, RNT1, YHM2, FAA4, PPA2, RRN9, FCP1, NGL2,
ABZ2, HAS1, YMR290W-A, ADE4, ATM1, UPA2, FET4, YMR321C, YRF1-6, MDJ2, EGT2, PFS2, DAL82, SKP2, STB1, MET2, LYP1, YNL266W, PDR17, ORC5, FOL1, GIS2, RTC4, MPA43, RPA49,
CRS1, VPS75, CSL4, ADE12, PPN2, DUG3, YNL190W, IPI3, RHO5, YNL174W, CUZ1, AAH1, SPC98, NAF1, YNL120C, DCP2, DBP2, YNL108C, YAF9, MET4, RPS7B, MKS1, FKH2, SUN4, YDJ1,
MSG5, BOP3, BDP1, BCL1, FAP1, RCM1, HRB1, DOM34, RPC34, NRM1, CSE2, URK1, SMM1, RCF2, BUD17, ZNG1, SOL1, DBP6, AGA1, POP2, NOG2, HOL1, FRE4, PUL4, DSE4,
HXT17, AIF1, COS10, PAU6, AAD15, PAU20, ENB1, IMA2, FRE7, DCP1, NOP8, RIB4, YGK3, MDH2, TRM13, HRP1, MCH4, PAP2, WSC3, NDJ1, ITR2, IZH4, WRS1, HMI1, RFC4,
TRM10, HAL9, YOL079W, BRX1, NUF2, RTG1, MET22, GPD2, GPM3, THI20, SPE2, NOP12, YOL036W, LAG2, TSR4, TAT2, RCL1, PHO80, RRP6, TSR3, DDL1, HST3, STI1, CRS5, HMS1,
HIR2, DBP5, STD1, ETT1, NOB1, CKA2, RPL3, NRT1, PTC5, ECM3, RKI1, BFR1, MRM1, HIS3, NPT1, SAS5, RFC1, ODC2, WTM2, WTM1, MKK1, MGE1, DFR1, ABP140, DGA1,
ENV9, GCD1, YOR263C, DSE3, YTM1, MOD5, FSH3, RRS1, YOR296W, CPA1, RRG7, YOR309C, NOP58, GNT1, LDB19, PRO2, FRT1, SCD5, TEA1, YOR342C, TYE7, MRS6, NDD1, ATF1, YOR389W,
FEX1, PAU21, YRF1-7, FEX2, YPL277C, SAM4, FUM1, APM1, CLN2, BBP1, YPL245W, THI6, HRR25, RPL7B, OXR1, PRM3, MIY2, POS5, RTT10, CTI6, AIM44, PRP46, FRK1, COX11, KAP120,
TFB2, VPS30, IDI1, SYH1, NOG1, ELP3, SEN54, GCR1, TIM50, DIG1, YPL044C, NOP4, SSN3, SVL3, TRM44, MET12, SWI1, RQC2, SNF8, SUT2, EAF3, CCL1, YPR027C, TIF5, TAH18,
BRR1, YPR059C, ARO7, UBA3, SPE3, YPR071W, LTP1, TKL1, BDH1, GCV3, RBG1, MAK16, ADE1, YAR075W, YBL113C, YBL112C, MIX23, BNA4, YBL070C, PRS4, FUI1, HEK2, YBL028C, ETR1, TRM7,
PRY3, ICS3, GYP6, YBR219C, YIL080W, LYS21

Microarray analysis - WT vs TF Deletion (indirect evidence; Reimand 2010, PMID 20385592). Strain BY4741; S288C; R1158. Condition: Standard YPD conditions Dataset ewxtracted from The Longhorn Array Database (LAD). Transcription factor gene deletion. Genes negatively regulated (121):
HSL7, ICS2, YCL042W, GLK1, BUD30, ATG9, HEM25, YDL114W, NDE2, COX9, ATP16, RAD61, BAP3, SED1, HXT7, YDR355C, RGA2, SXM1, SNX41, GIN4, GRH1, YEL028W, MNN1, TIR1, AGP3,
HSP12, YFR057W, OST5, YGL188C, PNC1, GSC2, ART5, PEX8, CTT1, YGR122C-A, CCM1, SOL4, MGA1, YGR266W, QCR10, MYO1, COX6, RSC30, ARO9, BNR1, AXL2, TMA108, PAN1, FLO11, YJL218W,
CBP1, QCR8, BCK1, YJL007C, YJR020W, CYC1, TMH11, BIR1, CPA2, APE1, CWP2, CWP1, YET1, CSE4, RQT4, SPO14, TFA2, PTR2, YLL053C, TPO1, ORC3, GSY2, YLR294C, ATP14, VAC14,
COX14, MSC1, TSL1, ATP18, RCH1, PGM2, GAT2, GAD1, HOR7, COX7, BXI1, MRX6, YGP1, NRK1, APJ1, POR1, COX5A, HHF2, YOL131W, ARG1, DDR2, TIR4, TIR2, YOR024W, CYT1,
CEX1, BIL1, FAA1, PUT4, ALD4, ATP15, GRE1, POC4, YPL080C, BTS1, SGE1, MRPL16, HTA2, HTB2, NTH2, HHF1, HHT1, YBR012C, FIG1, TIP1, YPR137C-B
